Pathway figure: Consequences of oxidative stress on proteins, the proteasomal system and transcription factors
Paper: Lipofuscin: formation, effects and role of macroautophagy. Annika Höhn, et al. Redox Biol. 2013;1(1):140-144. PMC3757681, Fig. 1

Caption: Consequences of oxidative stress on proteins, the proteasomal system and transcription factors. (A) The 26S proteasome is highly susceptible to inactivation during oxidative stress (figured as flash symbol) leading to an excessive accumulation of polyubiquitinated proteins. (B) Histone deacetylase 6 (HDAC6) has the ability to sense and bind ubiquitinated proteins via the BUZ (bound to ubiquitin zinc finger) domain which induces the dissociation of a complex formed out of Hsp90, HSF-1, p97/VCP and HDAC6 . Following the liberation of HDAC6 and p97/VCP , the latter uses either its ATP dependent segregase activity to dissolve the bond between Hsp90 and HSF-1 directly or p97/VCP stimulates the Hsp90 ATPase activity, which results in the release of HSF-1 and the consequence up-regulation of several heat shock proteins, such as Hsp70 and Hsp 27 . Beyond up-regulation of classical Hsps upon proteasome inhibition, HDAC6 is also involved in an induction of HO-1 after proteasome inhibition . Initiation of this pathway is also the detection of ubiquitinated proteins and the release of HDAC6 and mediated by a p38/MAPK-dependent activation of Nrf-2, which is the most important transcriptional activator of HO-1 gene translation [171]. Further HDAC6 has the ability to favor the accumulation of polyubiquitinated proteins in cellular aggresomes by interaction with ubiquitin and dynein motors. Aggresomes are inclusion bodies next to the nucleus at the proximity end of the microtubule organizing center, finally eliminated by an autophagy-mediated mechanism. (C) Furthermore, a pivotal regulatory protein function is disrupted by 26S proteasomal inhibition, the transcription factor NFϰB. This factor binds to multiple DNA sequences, initiating the transcription of gene products including various cytokines, angiogenesis factors, cell adhesion molecules, enzymes and antiapoptotic factors . NFϰB is located in the cytoplasm in an inactive form, bound to an inhibitor molecule IϰB. Stimulation of cells through a variety of mechanisms triggers a cascade of signaling events resulting in the degradation of IϰB by the proteasome. This degradation releases active NFϰB, which then translocates into the nucleus and binds to specific DNA sequences on its target genes . Proteasomal inhibition blocks NFϰB activation and leads among others to increased susceptibility to oxidative stress and apoptosis. (D) The activity of the 20S proteasome, which is mostly responsible for the degradation of oxidized proteins and less susceptible to direct oxidative stress, can be nevertheless diminished by aggregated oxidized proteins. These protein aggregates are formed under stress conditions as complexes of unfolded proteins which do not normally interact with each other. It might require several steps depending on the nature of the initial conditions, leading to unfolding and aggregate formation. Due to the complex process of intermolecular interactions, such as during physiological aging, the process of aggregation is slow . The aggregate is independent from the original structure of the protein and introduces a new toxic element into cellular metabolism, partly by inhibiting 20S proteasome. (E) Another side effect of proteasome inhibition is leading to a higher amount of phosphorylated c-Jun leading to an activation of AP-1, known to control the expression of MMP-1 and numerous other genes. Subsequently increased extracellular protein degradation can be assumed, as observed in skin aging. (F) When proteolytic capacity declines below a critical threshold of activity required to cope with oxidative stress, the final consequence is the accumulation of aggregated proteins which may, instead, cross-link with one another or form extensive hydrophobic bonds. This material might undergo further reactions and finally form the age pigment lipofuscin which has toxic properties and accumulates in the lysosomal system.
